Increase, Lipid peroxidation
Key event 1445, AOP-Wiki

Level of organisation: Molecular
Cell type: cell
Organ: organ
Component: process lipid oxidation (GO:0034440), object polyunsaturated fatty acid (CHEBI:26208), action increased
Upstream events: Increase, Oxidative Stress; Increase, Reactive oxygen species; NFE2/Nrf2 repression
Downstream events: Decrease, Coupling of oxidative phosphorylation; Decrease, Triglyceride; Increase, Necrosis; decreased, Fertility; Increased, histomorphological alteration of testis; Inflammation, Liver; Increase, Cytochrome c release
Taxa (evidence): fish (moderate), mammals (high)
Life stages: All life stages (high)
Sex: Unspecific (high)

Part of:
- Increase in reactive oxygen species leading to growth inhibition via lipid peroxidation and decreased cell proliferation (AOP 326, as key event)
- Excessive reactive oxygen species production leading to mortality (3) (AOP 329, as key event)
- Increase in reactive oxygen species leading to growth inhibition via lipid peroxidation and cell death (AOP 331, as key event)
- Oxidation and antagonism of reduced glutathione leading to mortality via acute renal failure (AOP 413, as key event)
- Glutathione conjugation leading to reproductive dysfunction via oxidative stress (AOP 492, as key event)
- Essential element imbalance leads to reproductive failure via oxidative stress (AOP 521, as key event)
- Suppression of Keap1 cysteine oxidation leading to liver inflammation (AOP 615, as key event)
- ROS formation leading to growth inhibition modulated by the Keap1–Nrf2 antioxidant response (AOP 647, as key event)

How it works:
Lipid peroxidation is an oxidative degradation process affecting lipids, particularly polyunsaturated fatty acids in cellular and organelle membranes. The process is initiated when oxidants, including free radicals and reactive oxygen species, abstract hydrogen atoms from susceptible lipid chains. This generates lipid radicals that react with molecular oxygen to form lipid peroxyl radicals and lipid hydroperoxides. These products can propagate chain reactions, producing additional oxidized lipids and secondary reactive aldehydes such as malondialdehyde (MDA), 4-hydroxy-2-nonenal (4-HNE), and related hydroxyalkenals (Esterbauer et al., 1991; Yin et al., 2011; Ayala et al., 2014).
As a key event, increased lipid peroxidation represents a measurable increase in oxidized lipid products relative to an appropriate control state. The event may reflect direct oxidative damage to membrane lipids, increased formation of lipid hydroperoxides, increased accumulation of MDA or 4-HNE, or increased abundance of specific oxidized phospholipid or fatty acid species. Because lipid peroxidation products can alter membrane fluidity, permeability and signaling, the event is relevant both as a marker of oxidative damage and as a potential contributor to downstream mitochondrial dysfunction, loss of membrane integrity, cytotoxicity and impaired growth (Esterbauer et al., 1991; Uchida, 2003; Ayala et al., 2014).
This KE should be described independently of any specific upstream or downstream event. In an AOP context, lipid peroxidation is commonly downstream of oxidative stress and upstream of events related to decreased mitochondrial coupling, cellular injury, or altered membrane-dependent biological processes. However, the KE itself is defined only by the increased lipid oxidation state and its measurable biochemical products.

How it is measured or detected:
No OECD Test Guideline is currently dedicated specifically to measurement of lipid peroxidation as a standalone endpoint. Nevertheless, the KE can be measured using several well-established biochemical and analytical methods. Scientific confidence is highest when methods quantify specific lipid peroxidation products or oxidized lipid species directly, and lower when nonspecific colorimetric assays are used without appropriate controls or confirmatory methods.
Measurement approach | Endpoint measured | Representative method names | Scientific confidence and limitations
TBARS / MDA assays | Thiobarbituric acid reactive substances, often interpreted as MDA or MDA-like products | TBARS assay; spectrophotometric or fluorometric MDA assays | Widely used and sensitive, but not fully specific because TBA can react with compounds other than MDA. Best used as a screening or comparative indicator of lipid peroxidation, particularly when supported by extraction, HPLC separation or additional markers (Buege and Aust, 1978; Ohkawa et al., 1979; Janero, 1990; Draper and Hadley, 1990).
4-HNE and hydroxyalkenal assays | 4-hydroxy-2-nonenal and related reactive aldehydes | ELISA, immunoblotting of HNE-protein adducts, HPLC or LC-MS quantification | Mechanistically informative because 4-HNE is a major bioactive lipid peroxidation product. Antibody-based methods can detect protein adducts, whereas chromatographic or mass spectrometric methods improve specificity (Esterbauer et al., 1991; Uchida, 2003; Ayala et al., 2014).
Lipid hydroperoxide assays | Primary lipid hydroperoxides | FOX assay; iodometric assays; commercial lipid hydroperoxide kits | Useful for detecting relatively early lipid peroxidation products. Hydroperoxides can be unstable and sample handling is critical. FOX-based methods provide a simple approach for lipid hydroperoxide detection (Jiang et al., 1992).
Chromatography and mass spectrometry | Specific oxidized fatty acids, oxidized phospholipids, oxylipins or oxidized lipid classes | HPLC, GC, LC-MS/MS, lipidomics | High specificity and quantitative power when standards and validated workflows are available. These methods can distinguish individual oxidized lipid species and are preferred for detailed mechanistic studies (Yin et al., 2011; Li et al., 2019).
Fluorescent probes and imaging | Oxidation-sensitive fluorescent signal in cellular lipids | BODIPY 581/591 C11 and related lipid oxidation probes | Useful for cell-based or imaging applications and spatial localization, but probe specificity, photoxidation and calibration must be considered. Best used with complementary biochemical or analytical endpoints.

Taxonomic applicability:
The biological domain of applicability for this KE is broad because lipid membranes and oxidizable fatty acids are widely conserved biological features. The event is applicable wherever lipid substrates susceptible to oxidation are present and where oxidants can access those substrates. The KE is therefore relevant across many biological systems, including unicellular algae, invertebrates, fish, mammals and human-derived cells. The current evidence base is strongest in mammalian systems because lipid peroxidation chemistry and analytical methods have been extensively studied there, but ecotoxicological evidence supports relevance in algae, crustaceans, mollusks and fish.
The KE is not intrinsically limited by sex or life stage. However, the magnitude of lipid peroxidation and its downstream consequences may be modified by lipid composition, antioxidant capacity, oxygen availability, temperature, metabolic rate, nutritional status, metal availability, and exposure duration. Organisms or tissues enriched in polyunsaturated fatty acids, exposed to high oxygen flux, or experiencing antioxidant depletion may be particularly susceptible. In photosynthetic organisms, lipid peroxidation may also occur in chloroplast and thylakoid membranes; in animals, mitochondria and plasma membranes are common sites of interest.
Within the ROS-growth AOP network, this KE is especially relevant as a molecular damage event linking oxidative stress to impaired mitochondrial membrane function, decreased coupling of oxidative phosphorylation, reduced ATP production, cell injury, and decreased growth. Nevertheless, this KE should remain modular: it may be reused in other AOPs whenever increased lipid oxidation products are measured as a consequence of oxidative stress or other lipid-damaging perturbations.

References:
AOP-Wiki. 2026. Key Event 1445: Increase, Lipid peroxidation. AOP-Wiki. Available at: https://aopwiki.org/events/1445. Accessed 14 May 2026.
Alam MR, Ehiguese FO, Vitale D, Martín-Díaz ML. 2022. Oxidative stress response to hydrogen peroxide exposure of Mytilus galloprovincialis and Ruditapes philippinarum: reduced embryogenesis success and altered biochemical response of sentinel marine bivalve species. Environmental Chemistry and Ecotoxicology 4:97-105.
Ayala A, Munoz MF, Arguelles S. 2014. Lipid peroxidation: production, metabolism, and signaling mechanisms of malondialdehyde and 4-hydroxy-2-nonenal. Oxidative Medicine and Cellular Longevity 2014:360438. https://doi.org/10.1155/2014/360438.
Belaid C, Sbartai I. 2021. Assessing the effects of Thiram to oxidative stress responses in a freshwater bioindicator cladoceran (Daphnia magna). Chemosphere 268:128808. https://doi.org/10.1016/j.chemosphere.2020.128808.
Buege JA, Aust SD. 1978. Microsomal lipid peroxidation. Methods in Enzymology 52:302-310. https://doi.org/10.1016/S0076-6879(78)52032-6.
Cong B, Liu C, Wang L, Chai Y. 2020. The impact on antioxidant enzyme activity and related gene expression following adult zebrafish (Danio rerio) exposure to dimethyl phthalate. Animals 10(4):717. https://doi.org/10.3390/ani10040717.
Draper HH, Hadley M. 1990. Malondialdehyde determination as index of lipid peroxidation. Methods in Enzymology 186:421-431. https://doi.org/10.1016/0076-6879(90)86135-I.
Esperanza M, Cid A, Herrero C, Rioboo C. 2015. Acute effects of a prooxidant herbicide on the microalga Chlamydomonas reinhardtii: screening cytotoxicity and genotoxicity endpoints. Aquatic Toxicology 165:210-221. https://doi.org/10.1016/j.aquatox.2015.06.004.
Esterbauer H, Schaur RJ, Zollner H. 1991. Chemistry and biochemistry of 4-hydroxynonenal, malonaldehyde and related aldehydes. Free Radical Biology and Medicine 11(1):81-128. https://doi.org/10.1016/0891-5849(91)90192-6.
Janero DR. 1990. Malondialdehyde and thiobarbituric acid-reactivity as diagnostic indices of lipid peroxidation and peroxidative tissue injury. Free Radical Biology and Medicine 9(6):515-540. https://doi.org/10.1016/0891-5849(90)90131-2.
Jiang ZY, Hunt JV, Wolff SP. 1992. Ferrous ion oxidation in the presence of xylenol orange for detection of lipid hydroperoxide in low density lipoprotein. Analytical Biochemistry 202(2):384-389. https://doi.org/10.1016/0003-2697(92)90122-N.
Knauert S, Knauer K. 2008. The role of reactive oxygen species in copper toxicity to two freshwater green algae. Journal of Phycology 44(2):311-319. https://doi.org/10.1111/j.1529-8817.2008.00471.x.
Li L, Zhong S, Shen X, Li Q, Xu W, Tao Y, Yin H. 2019. Recent development on liquid chromatography-mass spectrometry analysis of oxidized lipids. Free Radical Biology and Medicine 144:16-34. https://doi.org/10.1016/j.freeradbiomed.2019.06.006.
Moore TD, Martin-Creuzburg D, Yampolsky LY. 2023. Diet effects on longevity, heat tolerance, lipid peroxidation and mitochondrial membrane potential in Daphnia. Oecologia 202(1):151-163. https://doi.org/10.1007/s00442-023-05382-1.
Ohkawa H, Ohishi N, Yagi K. 1979. Assay for lipid peroxides in animal tissues by thiobarbituric acid reaction. Analytical Biochemistry 95(2):351-358. https://doi.org/10.1016/0003-2697(79)90738-3.
Ouillon N, Sokolov EP, Otto S, Rehder G, Sokolova IM. 2021. Effects of variable oxygen regimes on mitochondrial bioenergetics and reactive oxygen species production in a marine bivalve, Mya arenaria. Journal of Experimental Biology 224(4):jeb237156. https://doi.org/10.1242/jeb.237156.
Tseng YC, Chen RD, Lucassen M, Schmidt MM, Dringen R, Abele D, Hwang PP. 2011. Exploring uncoupling proteins and antioxidant mechanisms under acute cold exposure in brains of fish. PLoS ONE 6(3):e18180. https://doi.org/10.1371/journal.pone.0018180.
Uchida K. 2003. 4-Hydroxy-2-nonenal: a product and mediator of oxidative stress. Progress in Lipid Research 42(4):318-343. https://doi.org/10.1016/S0163-7827(03)00014-6.
Yin H, Xu L, Porter NA. 2011. Free radical lipid peroxidation: mechanisms and analysis. Chemical Reviews 111(10):5944-5972. https://doi.org/10.1021/cr200084z.